Lipopolysaccharides (part 22 of 46)
Homo sapiens, Comparative Toxicogenomics Database, MeSH D008070

- [S-(1,2-dichlorovinyl)cysteine co-treated with Lipopolysaccharides] results in increased expression of KBTBD12 mRNA (PMID 35811015)
- [S-(1,2-dichlorovinyl)cysteine affects the susceptibility to Lipopolysaccharides] which results in increased expression of KBTBD7 mRNA (PMID 35811015)
- [S-(1,2-dichlorovinyl)cysteine co-treated with Lipopolysaccharides] results in increased expression of KCNA3 mRNA (PMID 35811015)
- S-(1,2-dichlorovinyl)cysteine inhibits the reaction [Lipopolysaccharides results in increased expression of KCNA3 mRNA] (PMID 35811015)
- [S-(1,2-dichlorovinyl)cysteine affects the susceptibility to Lipopolysaccharides] which results in increased expression of KCNAB1 mRNA (PMID 35811015)
- [S-(1,2-dichlorovinyl)cysteine co-treated with Lipopolysaccharides] results in decreased expression of KCND2 mRNA (PMID 35811015)
- S-(1,2-dichlorovinyl)cysteine inhibits the reaction [Lipopolysaccharides results in increased expression of KCND3 mRNA] (PMID 35811015)
- S-(1,2-dichlorovinyl)cysteine inhibits the reaction [Lipopolysaccharides results in decreased expression of KCNE3 mRNA] (PMID 35811015)
- [S-(1,2-dichlorovinyl)cysteine affects the susceptibility to Lipopolysaccharides] which results in increased expression of KCNF1 mRNA (PMID 35811015)
- [S-(1,2-dichlorovinyl)cysteine co-treated with Lipopolysaccharides] results in decreased expression of KCNF1 mRNA (PMID 35811015)
- S-(1,2-dichlorovinyl)cysteine inhibits the reaction [Lipopolysaccharides results in increased expression of KCNG3 mRNA] (PMID 35811015)
- [S-(1,2-dichlorovinyl)cysteine affects the susceptibility to Lipopolysaccharides] which results in increased expression of KCNG4 mRNA (PMID 35811015)
- [S-(1,2-dichlorovinyl)cysteine affects the susceptibility to Lipopolysaccharides] which results in increased expression of KCNIP1-OT1 mRNA (PMID 35811015)
- [S-(1,2-dichlorovinyl)cysteine co-treated with Lipopolysaccharides] results in decreased expression of KCNIP2 mRNA (PMID 35811015)
- [S-(1,2-dichlorovinyl)cysteine co-treated with Lipopolysaccharides] results in decreased expression of KCNIP3 mRNA (PMID 35811015)
- [S-(1,2-dichlorovinyl)cysteine affects the susceptibility to Lipopolysaccharides] which results in increased expression of KCNJ10 mRNA (PMID 35811015)
- [S-(1,2-dichlorovinyl)cysteine affects the susceptibility to Lipopolysaccharides] which results in increased expression of KCNJ5-AS1 mRNA (PMID 35811015)
- [S-(1,2-dichlorovinyl)cysteine co-treated with Lipopolysaccharides] results in decreased expression of KCNK13 mRNA (PMID 35811015)
- S-(1,2-dichlorovinyl)cysteine inhibits the reaction [Lipopolysaccharides results in increased expression of KCNK15 mRNA] (PMID 35811015)
- [S-(1,2-dichlorovinyl)cysteine affects the susceptibility to Lipopolysaccharides] which results in increased expression of KCNK2 mRNA (PMID 35811015)
- [S-(1,2-dichlorovinyl)cysteine co-treated with Lipopolysaccharides] results in increased expression of KCNK2 mRNA (PMID 35811015)
- S-(1,2-dichlorovinyl)cysteine inhibits the reaction [Lipopolysaccharides results in increased expression of KCNK5 mRNA] (PMID 35811015)
- [S-(1,2-dichlorovinyl)cysteine affects the susceptibility to Lipopolysaccharides] which results in increased expression of KCNN1 mRNA (PMID 35811015)
- [S-(1,2-dichlorovinyl)cysteine co-treated with Lipopolysaccharides] results in decreased expression of KCNN1 mRNA (PMID 35811015)
- [S-(1,2-dichlorovinyl)cysteine co-treated with Lipopolysaccharides] results in increased expression of KCNN2 mRNA (PMID 35811015)
- S-(1,2-dichlorovinyl)cysteine inhibits the reaction [Lipopolysaccharides results in increased expression of KCNN2 mRNA] (PMID 35811015)
- [S-(1,2-dichlorovinyl)cysteine affects the susceptibility to Lipopolysaccharides] which results in increased expression of KCNN3 mRNA (PMID 35811015)
- S-(1,2-dichlorovinyl)cysteine inhibits the reaction [Lipopolysaccharides results in increased expression of KCNQ4 mRNA] (PMID 35811015)
- [S-(1,2-dichlorovinyl)cysteine affects the susceptibility to Lipopolysaccharides] which results in increased expression of KCNS2 mRNA (PMID 35811015)
- [S-(1,2-dichlorovinyl)cysteine affects the susceptibility to Lipopolysaccharides] which results in increased expression of KCNS3 mRNA (PMID 35811015)
- [S-(1,2-dichlorovinyl)cysteine affects the susceptibility to Lipopolysaccharides] which results in increased expression of KCNU1 mRNA (PMID 35811015)
- [S-(1,2-dichlorovinyl)cysteine co-treated with Lipopolysaccharides] results in increased expression of KCNU1 mRNA (PMID 35811015)
- [S-(1,2-dichlorovinyl)cysteine affects the susceptibility to Lipopolysaccharides] which results in increased expression of KCNV1 mRNA (PMID 35811015)
- [S-(1,2-dichlorovinyl)cysteine co-treated with Lipopolysaccharides] results in increased expression of KCNV1 mRNA (PMID 35811015)
- [S-(1,2-dichlorovinyl)cysteine affects the susceptibility to Lipopolysaccharides] which results in increased expression of KCTD12 mRNA (PMID 35811015)
- [S-(1,2-dichlorovinyl)cysteine affects the susceptibility to Lipopolysaccharides] which results in increased expression of KCTD16 mRNA (PMID 35811015)
- S-(1,2-dichlorovinyl)cysteine inhibits the reaction [Lipopolysaccharides results in decreased expression of KCTD21-AS1 mRNA] (PMID 35811015)
- [S-(1,2-dichlorovinyl)cysteine affects the susceptibility to Lipopolysaccharides] which results in increased expression of KDM6A mRNA (PMID 35811015)
- [S-(1,2-dichlorovinyl)cysteine co-treated with Lipopolysaccharides] results in increased expression of KDM6A mRNA (PMID 35811015)
- [S-(1,2-dichlorovinyl)cysteine affects the susceptibility to Lipopolysaccharides] which results in increased expression of KDM6B mRNA (PMID 35811015)
- [S-(1,2-dichlorovinyl)cysteine co-treated with Lipopolysaccharides] results in increased expression of KDM6B mRNA (PMID 35811015)
- liensinine inhibits the reaction [Lipopolysaccharides results in increased expression of KEAP1 protein] (PMID 38692452)
- S-(1,2-dichlorovinyl)cysteine inhibits the reaction [Lipopolysaccharides results in decreased expression of KHK mRNA] (PMID 35811015)
- [NAT10 protein affects the susceptibility to Lipopolysaccharides] which affects the expression of KHSRP mRNA (PMID 35877022)
- [S-(1,2-dichlorovinyl)cysteine co-treated with Lipopolysaccharides] results in increased expression of KIAA0319 mRNA (PMID 35811015)
- [S-(1,2-dichlorovinyl)cysteine affects the susceptibility to Lipopolysaccharides] which results in increased expression of KIAA0513 mRNA (PMID 35811015)
- [S-(1,2-dichlorovinyl)cysteine co-treated with Lipopolysaccharides] results in decreased expression of KIAA1614 mRNA (PMID 35811015)
- [S-(1,2-dichlorovinyl)cysteine affects the susceptibility to Lipopolysaccharides] which results in increased expression of KIAA1671 mRNA (PMID 35811015)
- [S-(1,2-dichlorovinyl)cysteine affects the susceptibility to Lipopolysaccharides] which results in increased expression of KIF14 mRNA (PMID 35811015)
- [S-(1,2-dichlorovinyl)cysteine co-treated with Lipopolysaccharides] results in decreased expression of KIF20A mRNA (PMID 35811015)
- [S-(1,2-dichlorovinyl)cysteine affects the susceptibility to Lipopolysaccharides] which results in increased expression of KIF25 mRNA (PMID 35811015)
- [S-(1,2-dichlorovinyl)cysteine co-treated with Lipopolysaccharides] results in decreased expression of KIF25 mRNA (PMID 35811015)
- [S-(1,2-dichlorovinyl)cysteine affects the susceptibility to Lipopolysaccharides] which results in increased expression of KIF26A mRNA (PMID 35811015)
- [S-(1,2-dichlorovinyl)cysteine affects the susceptibility to Lipopolysaccharides] which results in increased expression of KIF3C mRNA (PMID 35811015)
- [S-(1,2-dichlorovinyl)cysteine co-treated with Lipopolysaccharides] results in decreased expression of KIF4A mRNA (PMID 35811015)
- [S-(1,2-dichlorovinyl)cysteine affects the susceptibility to Lipopolysaccharides] which results in increased expression of KIF5A mRNA (PMID 35811015)
- [S-(1,2-dichlorovinyl)cysteine co-treated with Lipopolysaccharides] results in increased expression of KIF5A mRNA (PMID 35811015)
- [S-(1,2-dichlorovinyl)cysteine co-treated with Lipopolysaccharides] results in decreased expression of KIF7 mRNA (PMID 35811015)
- [S-(1,2-dichlorovinyl)cysteine affects the susceptibility to Lipopolysaccharides] which results in increased expression of KIR2DL3 mRNA (PMID 35811015)
- [S-(1,2-dichlorovinyl)cysteine affects the susceptibility to Lipopolysaccharides] which results in increased expression of KIR3DL2 mRNA (PMID 35811015)
- [S-(1,2-dichlorovinyl)cysteine affects the susceptibility to Lipopolysaccharides] which results in increased expression of KIR3DX1 mRNA (PMID 35811015)
- [S-(1,2-dichlorovinyl)cysteine co-treated with Lipopolysaccharides] results in decreased expression of KIR3DX1 mRNA (PMID 35811015)
- [S-(1,2-dichlorovinyl)cysteine co-treated with Lipopolysaccharides] results in decreased expression of KIRREL1 mRNA (PMID 35811015)
- S-(1,2-dichlorovinyl)cysteine promotes the reaction [Lipopolysaccharides results in decreased expression of KIRREL1 mRNA] (PMID 35811015)
- [S-(1,2-dichlorovinyl)cysteine affects the susceptibility to Lipopolysaccharides] which results in increased expression of KIRREL3 mRNA (PMID 35811015)
- [S-(1,2-dichlorovinyl)cysteine co-treated with Lipopolysaccharides] results in decreased expression of KIRREL3 mRNA (PMID 35811015)
- Lipopolysaccharides promotes the reaction [Sevoflurane results in increased expression of KISS1R mRNA] (PMID 35953652)
- [S-(1,2-dichlorovinyl)cysteine affects the susceptibility to Lipopolysaccharides] which results in increased expression of KIT mRNA (PMID 35811015)
- [S-(1,2-dichlorovinyl)cysteine co-treated with Lipopolysaccharides] results in decreased expression of KIT mRNA (PMID 35811015)
- [nickel chloride co-treated with Lipopolysaccharides] results in increased secretion of KITLG protein (PMID 18437699)
- [S-(1,2-dichlorovinyl)cysteine co-treated with Lipopolysaccharides] results in increased expression of KITLG mRNA (PMID 35811015)
- [S-(1,2-dichlorovinyl)cysteine affects the susceptibility to Lipopolysaccharides] which results in increased expression of KL mRNA (PMID 35811015)
- [S-(1,2-dichlorovinyl)cysteine affects the susceptibility to Lipopolysaccharides] which results in increased expression of KLF12 mRNA (PMID 35811015)
- [S-(1,2-dichlorovinyl)cysteine co-treated with Lipopolysaccharides] results in decreased expression of KLF12 mRNA (PMID 35811015)
- [S-(1,2-dichlorovinyl)cysteine co-treated with Lipopolysaccharides] results in decreased expression of KLF4 mRNA (PMID 35811015)
- [Lipopolysaccharides co-treated with Resveratrol] results in decreased expression of KLF5 mRNA (PMID 26667767)
- [S-(1,2-dichlorovinyl)cysteine affects the susceptibility to Lipopolysaccharides] which results in increased expression of KLF5 mRNA (PMID 35811015)
- [S-(1,2-dichlorovinyl)cysteine co-treated with Lipopolysaccharides] results in increased expression of KLF5 mRNA (PMID 35811015)
- [S-(1,2-dichlorovinyl)cysteine affects the susceptibility to Lipopolysaccharides] which results in increased expression of KLHDC8B mRNA (PMID 35811015)
- [S-(1,2-dichlorovinyl)cysteine co-treated with Lipopolysaccharides] results in decreased expression of KLHDC8B mRNA (PMID 35811015)
- [S-(1,2-dichlorovinyl)cysteine co-treated with Lipopolysaccharides] results in increased expression of KLHL1 mRNA (PMID 35811015)
- [NAT10 protein affects the susceptibility to Lipopolysaccharides] which affects the expression of KLHL17 mRNA (PMID 35877022)
- [S-(1,2-dichlorovinyl)cysteine co-treated with Lipopolysaccharides] results in increased expression of KLHL21 mRNA (PMID 35811015)
- [S-(1,2-dichlorovinyl)cysteine affects the susceptibility to Lipopolysaccharides] which results in increased expression of KLHL30 mRNA (PMID 35811015)
- [S-(1,2-dichlorovinyl)cysteine co-treated with Lipopolysaccharides] results in decreased expression of KLHL30 mRNA (PMID 35811015)
- [S-(1,2-dichlorovinyl)cysteine affects the susceptibility to Lipopolysaccharides] which results in increased expression of KLHL32 mRNA (PMID 35811015)
- [S-(1,2-dichlorovinyl)cysteine affects the susceptibility to Lipopolysaccharides] which results in increased expression of KLHL4 mRNA (PMID 35811015)
- [S-(1,2-dichlorovinyl)cysteine co-treated with Lipopolysaccharides] results in decreased expression of KLHL4 mRNA (PMID 35811015)
- [S-(1,2-dichlorovinyl)cysteine affects the susceptibility to Lipopolysaccharides] which results in increased expression of KLHL7-DT mRNA (PMID 35811015)
- [S-(1,2-dichlorovinyl)cysteine affects the susceptibility to Lipopolysaccharides] which results in increased expression of KLK10 mRNA (PMID 35811015)
- [S-(1,2-dichlorovinyl)cysteine affects the susceptibility to Lipopolysaccharides] which results in increased expression of KLRC1 mRNA (PMID 35811015)
- [S-(1,2-dichlorovinyl)cysteine co-treated with Lipopolysaccharides] results in decreased expression of KLRC2 mRNA (PMID 35811015)
- [S-(1,2-dichlorovinyl)cysteine affects the susceptibility to Lipopolysaccharides] which results in increased expression of KLRC3 mRNA (PMID 35811015)
- [S-(1,2-dichlorovinyl)cysteine co-treated with Lipopolysaccharides] results in decreased expression of KLRC3 mRNA (PMID 35811015)
- [S-(1,2-dichlorovinyl)cysteine affects the susceptibility to Lipopolysaccharides] which results in increased expression of KLRC4-KLRK1 mRNA (PMID 35811015)
- [S-(1,2-dichlorovinyl)cysteine co-treated with Lipopolysaccharides] results in decreased expression of KLRC4-KLRK1 mRNA (PMID 35811015)
- S-(1,2-dichlorovinyl)cysteine inhibits the reaction [Lipopolysaccharides results in decreased expression of KLRG1 mRNA] (PMID 35811015)
- [S-(1,2-dichlorovinyl)cysteine affects the susceptibility to Lipopolysaccharides] which results in increased expression of KLRK1 mRNA (PMID 35811015)
- [S-(1,2-dichlorovinyl)cysteine co-treated with Lipopolysaccharides] results in decreased expression of KLRK1 mRNA (PMID 35811015)
- [S-(1,2-dichlorovinyl)cysteine affects the susceptibility to Lipopolysaccharides] which results in increased expression of KNOP1P1 mRNA (PMID 35811015)
- [S-(1,2-dichlorovinyl)cysteine affects the susceptibility to Lipopolysaccharides] which results in increased expression of KNOP1P3 mRNA (PMID 35811015)
- [NAT10 protein affects the susceptibility to Lipopolysaccharides] which affects the expression of KPNA2 mRNA (PMID 35877022)
- S-(1,2-dichlorovinyl)cysteine inhibits the reaction [Lipopolysaccharides results in decreased expression of KRABD2 mRNA] (PMID 35811015)
- [S-(1,2-dichlorovinyl)cysteine affects the susceptibility to Lipopolysaccharides] which results in increased expression of KREMEN2 mRNA (PMID 35811015)
- S-(1,2-dichlorovinyl)cysteine inhibits the reaction [Lipopolysaccharides results in decreased expression of KRT12 mRNA] (PMID 35811015)
- [S-(1,2-dichlorovinyl)cysteine affects the susceptibility to Lipopolysaccharides] which results in increased expression of KRT15 mRNA (PMID 35811015)
- [S-(1,2-dichlorovinyl)cysteine affects the susceptibility to Lipopolysaccharides] which results in increased expression of KRT16P2 mRNA (PMID 35811015)
- [S-(1,2-dichlorovinyl)cysteine co-treated with Lipopolysaccharides] results in decreased expression of KRT16P2 mRNA (PMID 35811015)
- [S-(1,2-dichlorovinyl)cysteine affects the susceptibility to Lipopolysaccharides] which results in increased expression of KRT17 mRNA (PMID 35811015)
- [S-(1,2-dichlorovinyl)cysteine affects the susceptibility to Lipopolysaccharides] which results in increased expression of KRT17P1 mRNA (PMID 35811015)
- [S-(1,2-dichlorovinyl)cysteine co-treated with Lipopolysaccharides] results in decreased expression of KRT17P1 mRNA (PMID 35811015)
- [S-(1,2-dichlorovinyl)cysteine co-treated with Lipopolysaccharides] results in decreased expression of KRT17P2 mRNA (PMID 35811015)
- [S-(1,2-dichlorovinyl)cysteine affects the susceptibility to Lipopolysaccharides] which results in increased expression of KRT17P3 mRNA (PMID 35811015)
- [S-(1,2-dichlorovinyl)cysteine co-treated with Lipopolysaccharides] results in decreased expression of KRT17P3 mRNA (PMID 35811015)
- [S-(1,2-dichlorovinyl)cysteine co-treated with Lipopolysaccharides] results in decreased expression of KRT17P6 mRNA (PMID 35811015)
- [S-(1,2-dichlorovinyl)cysteine co-treated with Lipopolysaccharides] results in decreased expression of KRT18 mRNA (PMID 35811015)
- [S-(1,2-dichlorovinyl)cysteine affects the susceptibility to Lipopolysaccharides] which results in increased expression of KRT18P32 mRNA (PMID 35811015)
- [S-(1,2-dichlorovinyl)cysteine co-treated with Lipopolysaccharides] results in decreased expression of KRT18P32 mRNA (PMID 35811015)
- [S-(1,2-dichlorovinyl)cysteine co-treated with Lipopolysaccharides] results in decreased expression of KRT80 mRNA (PMID 35811015)
- [S-(1,2-dichlorovinyl)cysteine affects the susceptibility to Lipopolysaccharides] which results in increased expression of KRT8P31 mRNA (PMID 35811015)
- [S-(1,2-dichlorovinyl)cysteine co-treated with Lipopolysaccharides] results in increased expression of KRT8P31 mRNA (PMID 35811015)
- [S-(1,2-dichlorovinyl)cysteine affects the susceptibility to Lipopolysaccharides] which results in increased expression of KRTAP5-AS1 mRNA (PMID 35811015)
- [S-(1,2-dichlorovinyl)cysteine affects the susceptibility to Lipopolysaccharides] which results in increased expression of KYNU mRNA (PMID 35811015)
- [S-(1,2-dichlorovinyl)cysteine co-treated with Lipopolysaccharides] results in increased expression of KYNU mRNA (PMID 35811015)
- [S-(1,2-dichlorovinyl)cysteine co-treated with Lipopolysaccharides] results in decreased expression of L3MBTL3 mRNA (PMID 35811015)
- [Lipopolysaccharides co-treated with Resveratrol] results in decreased expression of LACTB2 mRNA (PMID 26667767)
- [S-(1,2-dichlorovinyl)cysteine affects the susceptibility to Lipopolysaccharides] which results in increased expression of LAD1 mRNA (PMID 35811015)
- [S-(1,2-dichlorovinyl)cysteine co-treated with Lipopolysaccharides] results in increased expression of LAD1 mRNA (PMID 35811015)
- [S-(1,2-dichlorovinyl)cysteine co-treated with Lipopolysaccharides] results in increased expression of LAMA2 mRNA (PMID 35811015)
- [S-(1,2-dichlorovinyl)cysteine affects the susceptibility to Lipopolysaccharides] which results in increased expression of LAMA4 mRNA (PMID 35811015)
- [S-(1,2-dichlorovinyl)cysteine co-treated with Lipopolysaccharides] results in decreased expression of LAMA4 mRNA (PMID 35811015)
- [S-(1,2-dichlorovinyl)cysteine co-treated with Lipopolysaccharides] results in increased expression of LAMB1 mRNA (PMID 35811015)
- [S-(1,2-dichlorovinyl)cysteine co-treated with Lipopolysaccharides] results in increased expression of LAMB4 mRNA (PMID 35811015)
- [S-(1,2-dichlorovinyl)cysteine co-treated with Lipopolysaccharides] results in increased expression of LAMP3 mRNA (PMID 35811015)
- S-(1,2-dichlorovinyl)cysteine inhibits the reaction [Lipopolysaccharides results in increased expression of LAMP3 mRNA] (PMID 35811015)
- [Acetaminophen co-treated with Lipopolysaccharides] results in decreased expression of LARS2 mRNA (PMID 31059760)
- [NAT10 protein affects the susceptibility to Lipopolysaccharides] which affects the expression of LASP1 mRNA (PMID 35877022)
- [NAT10 protein affects the susceptibility to Lipopolysaccharides] which affects the expression of LBH mRNA (PMID 35877022)
- [S-(1,2-dichlorovinyl)cysteine affects the susceptibility to Lipopolysaccharides] which results in increased expression of LBH mRNA (PMID 35811015)
- [S-(1,2-dichlorovinyl)cysteine co-treated with Lipopolysaccharides] results in decreased expression of LBH mRNA (PMID 35811015)
- [S-(1,2-dichlorovinyl)cysteine affects the susceptibility to Lipopolysaccharides] which results in increased expression of LBHD2 mRNA (PMID 35811015)
- [S-(1,2-dichlorovinyl)cysteine co-treated with Lipopolysaccharides] results in increased expression of LBHD2 mRNA (PMID 35811015)
- Ketamine inhibits the reaction [Lipopolysaccharides binds to LBP protein] (PMID 19540866)
- LBP polymorphism results in increased susceptibility to Lipopolysaccharides (PMID 22167001)
- [S-(1,2-dichlorovinyl)cysteine co-treated with Lipopolysaccharides] results in increased expression of LBP mRNA (PMID 35811015)
- [Lipopolysaccharides co-treated with Resveratrol] results in decreased expression of LCOR mRNA (PMID 26667767)
- [S-(1,2-dichlorovinyl)cysteine affects the susceptibility to Lipopolysaccharides] which results in increased expression of LCP2 mRNA (PMID 35811015)
- [S-(1,2-dichlorovinyl)cysteine affects the susceptibility to Lipopolysaccharides] which results in increased expression of LCT mRNA (PMID 35811015)
- [S-(1,2-dichlorovinyl)cysteine affects the susceptibility to Lipopolysaccharides] which results in increased expression of LCT-AS1 mRNA (PMID 35811015)
- [S-(1,2-dichlorovinyl)cysteine affects the susceptibility to Lipopolysaccharides] which results in increased expression of LDHAL6B mRNA (PMID 35811015)
- [S-(1,2-dichlorovinyl)cysteine co-treated with Lipopolysaccharides] results in increased expression of LDHAL6B mRNA (PMID 35811015)
- MIR590 mRNA inhibits the reaction [Lipopolysaccharides results in increased expression of LDLR mRNA] (PMID 33677747)
- MIR590 mRNA inhibits the reaction [Lipopolysaccharides results in increased expression of LDLR protein] (PMID 33677747)
- [NAT10 protein affects the susceptibility to Lipopolysaccharides] which affects the expression of LDLR mRNA (PMID 35877022)
- UBE2I protein inhibits the reaction [Lipopolysaccharides results in increased expression of LDLR protein] (PMID 33677747)
- S-(1,2-dichlorovinyl)cysteine inhibits the reaction [Lipopolysaccharides results in increased expression of LDLRAD3 mRNA] (PMID 35811015)
- [S-(1,2-dichlorovinyl)cysteine affects the susceptibility to Lipopolysaccharides] which results in increased expression of LDLRAP1 mRNA (PMID 35811015)
- [S-(1,2-dichlorovinyl)cysteine co-treated with Lipopolysaccharides] results in decreased expression of LDLRAP1 mRNA (PMID 35811015)
- Triclosan inhibits the reaction [Lipopolysaccharides results in increased expression of LEFTY2 mRNA] (PMID 20507366)
- [nickel chloride co-treated with Lipopolysaccharides] results in increased secretion of LEP protein (PMID 18437699)
- [S-(1,2-dichlorovinyl)cysteine affects the susceptibility to Lipopolysaccharides] which results in increased expression of LERFS mRNA (PMID 35811015)
- [S-(1,2-dichlorovinyl)cysteine co-treated with Lipopolysaccharides] results in increased expression of LERFS mRNA (PMID 35811015)
- [S-(1,2-dichlorovinyl)cysteine affects the susceptibility to Lipopolysaccharides] which results in increased expression of LGALS12 mRNA (PMID 35811015)
- [S-(1,2-dichlorovinyl)cysteine co-treated with Lipopolysaccharides] results in decreased expression of LGALS12 mRNA (PMID 35811015)
- [S-(1,2-dichlorovinyl)cysteine affects the susceptibility to Lipopolysaccharides] which results in increased expression of LGALS4 mRNA (PMID 35811015)
- [S-(1,2-dichlorovinyl)cysteine affects the susceptibility to Lipopolysaccharides] which results in increased expression of LGALS8-AS1 mRNA (PMID 35811015)
- [S-(1,2-dichlorovinyl)cysteine co-treated with Lipopolysaccharides] results in increased expression of LGALS8-AS1 mRNA (PMID 35811015)
- [S-(1,2-dichlorovinyl)cysteine affects the susceptibility to Lipopolysaccharides] which results in increased expression of LGI2 mRNA (PMID 35811015)
- [S-(1,2-dichlorovinyl)cysteine co-treated with Lipopolysaccharides] results in decreased expression of LGI2 mRNA (PMID 35811015)
- [S-(1,2-dichlorovinyl)cysteine affects the susceptibility to Lipopolysaccharides] which results in increased expression of LGMN mRNA (PMID 35811015)
- [S-(1,2-dichlorovinyl)cysteine co-treated with Lipopolysaccharides] results in increased expression of LHFPL3-AS2 mRNA (PMID 35811015)
- [S-(1,2-dichlorovinyl)cysteine affects the susceptibility to Lipopolysaccharides] which results in increased expression of LHFPL6 mRNA (PMID 35811015)
- [S-(1,2-dichlorovinyl)cysteine affects the susceptibility to Lipopolysaccharides] which results in increased expression of LHX1-DT mRNA (PMID 35811015)
- [S-(1,2-dichlorovinyl)cysteine affects the susceptibility to Lipopolysaccharides] which results in increased expression of LHX2 mRNA (PMID 35811015)
- S-(1,2-dichlorovinyl)cysteine inhibits the reaction [Lipopolysaccharides results in increased expression of LHX4 mRNA] (PMID 35811015)
- [S-(1,2-dichlorovinyl)cysteine co-treated with Lipopolysaccharides] results in increased expression of LIF mRNA (PMID 35811015)
- S-(1,2-dichlorovinyl)cysteine inhibits the reaction [Lipopolysaccharides results in increased expression of LIF mRNA] (PMID 35811015)
- [S-(1,2-dichlorovinyl)cysteine affects the susceptibility to Lipopolysaccharides] which results in increased expression of LIFR mRNA (PMID 35811015)
- [S-(1,2-dichlorovinyl)cysteine affects the susceptibility to Lipopolysaccharides] which results in increased expression of LILRA1 mRNA (PMID 35811015)
- [S-(1,2-dichlorovinyl)cysteine co-treated with Lipopolysaccharides] results in decreased expression of LILRA1 mRNA (PMID 35811015)
- [S-(1,2-dichlorovinyl)cysteine affects the susceptibility to Lipopolysaccharides] which results in increased expression of LILRA2 mRNA (PMID 35811015)
- [S-(1,2-dichlorovinyl)cysteine co-treated with Lipopolysaccharides] results in decreased expression of LILRA2 mRNA (PMID 35811015)
- [S-(1,2-dichlorovinyl)cysteine affects the susceptibility to Lipopolysaccharides] which results in increased expression of LILRB1 mRNA (PMID 35811015)
- [S-(1,2-dichlorovinyl)cysteine co-treated with Lipopolysaccharides] results in decreased expression of LILRB1 mRNA (PMID 35811015)
- [S-(1,2-dichlorovinyl)cysteine affects the susceptibility to Lipopolysaccharides] which results in increased expression of LILRP1 mRNA (PMID 35811015)
- [S-(1,2-dichlorovinyl)cysteine co-treated with Lipopolysaccharides] results in decreased expression of LIMK1 mRNA (PMID 35811015)
- [Lipopolysaccharides co-treated with Resveratrol] results in decreased expression of LIN54 mRNA (PMID 26667767)
- [S-(1,2-dichlorovinyl)cysteine co-treated with Lipopolysaccharides] results in increased expression of LINC00158 mRNA (PMID 35811015)
- S-(1,2-dichlorovinyl)cysteine inhibits the reaction [Lipopolysaccharides results in increased expression of LINC00158 mRNA] (PMID 35811015)
- [S-(1,2-dichlorovinyl)cysteine affects the susceptibility to Lipopolysaccharides] which results in increased expression of LINC00174 mRNA (PMID 35811015)
- [S-(1,2-dichlorovinyl)cysteine affects the susceptibility to Lipopolysaccharides] which results in increased expression of LINC00240 mRNA (PMID 35811015)
- [S-(1,2-dichlorovinyl)cysteine affects the susceptibility to Lipopolysaccharides] which results in increased expression of LINC00298 mRNA (PMID 35811015)
- [S-(1,2-dichlorovinyl)cysteine co-treated with Lipopolysaccharides] results in increased expression of LINC00298 mRNA (PMID 35811015)
- [S-(1,2-dichlorovinyl)cysteine affects the susceptibility to Lipopolysaccharides] which results in increased expression of LINC00299 mRNA (PMID 35811015)
- [S-(1,2-dichlorovinyl)cysteine co-treated with Lipopolysaccharides] results in increased expression of LINC00299 mRNA (PMID 35811015)
- [S-(1,2-dichlorovinyl)cysteine affects the susceptibility to Lipopolysaccharides] which results in increased expression of LINC00333 mRNA (PMID 35811015)
- [S-(1,2-dichlorovinyl)cysteine co-treated with Lipopolysaccharides] results in increased expression of LINC00355 mRNA (PMID 35811015)
- [S-(1,2-dichlorovinyl)cysteine affects the susceptibility to Lipopolysaccharides] which results in increased expression of LINC00398 mRNA (PMID 35811015)
- [S-(1,2-dichlorovinyl)cysteine co-treated with Lipopolysaccharides] results in decreased expression of LINC00398 mRNA (PMID 35811015)
- [S-(1,2-dichlorovinyl)cysteine affects the susceptibility to Lipopolysaccharides] which results in increased expression of LINC00412 mRNA (PMID 35811015)
- [S-(1,2-dichlorovinyl)cysteine affects the susceptibility to Lipopolysaccharides] which results in increased expression of LINC00426 mRNA (PMID 35811015)
- [S-(1,2-dichlorovinyl)cysteine co-treated with Lipopolysaccharides] results in increased expression of LINC00426 mRNA (PMID 35811015)
- [S-(1,2-dichlorovinyl)cysteine affects the susceptibility to Lipopolysaccharides] which results in increased expression of LINC00431 mRNA (PMID 35811015)
- [S-(1,2-dichlorovinyl)cysteine co-treated with Lipopolysaccharides] results in increased expression of LINC00431 mRNA (PMID 35811015)
- [S-(1,2-dichlorovinyl)cysteine affects the susceptibility to Lipopolysaccharides] which results in increased expression of LINC00462 mRNA (PMID 35811015)
- [S-(1,2-dichlorovinyl)cysteine affects the susceptibility to Lipopolysaccharides] which results in increased expression of LINC00477 mRNA (PMID 35811015)
- [S-(1,2-dichlorovinyl)cysteine affects the susceptibility to Lipopolysaccharides] which results in increased expression of LINC00484 mRNA (PMID 35811015)
- S-(1,2-dichlorovinyl)cysteine inhibits the reaction [Lipopolysaccharides results in increased expression of LINC00511 mRNA] (PMID 35811015)
- [S-(1,2-dichlorovinyl)cysteine affects the susceptibility to Lipopolysaccharides] which results in increased expression of LINC00520 mRNA (PMID 35811015)
- [S-(1,2-dichlorovinyl)cysteine co-treated with Lipopolysaccharides] results in increased expression of LINC00520 mRNA (PMID 35811015)
- [S-(1,2-dichlorovinyl)cysteine affects the susceptibility to Lipopolysaccharides] which results in increased expression of LINC00604 mRNA (PMID 35811015)
